One subsystem of OptFlux repository model iCyp752, a genome-scale metabolic model of an organism that the file does not name: 6 reactions and 8 genes.
The model file names no subsystems; reactions are grouped by the subsystem or pathway that their identifiers have in BiGG, VMH, KEGG or MetaCyc, so a group may be only a fragment of its pathway.

1. dTTP:alpha-D-glucose-1-phosphate thymidylyltransferase, EC 2.7.7.24
   H+ + Glucose-1-phosphate + TTP -> PPi + dTDPglucose  (cytosol)
   Genes: PCC8801_0480

2. dTDPglucose 4,6-hydro-lyase, EC 4.2.1.46
   dTDPglucose -> H2O + dTDP-4-oxo-6-deoxy-D-glucose  (cytosol)
   Genes: (PCC8801_0893) or (PCC8801_0481)

3. dTDP-4-dehydro-6-deoxy-D-glucose 3,5-epimerase, EC 5.1.3.13
   dTDP-4-oxo-6-deoxy-D-glucose <-> dTDP-4-oxo-L-rhamnose  (cytosol)
   Genes: PCC8801_2417

4. dTDP-6-deoxy-L-mannose:NADP+ 4-oxidoreductase, EC 1.1.1.133
   NADP + dTDP-rhamnose <-> H+ + NADPH + dTDP-4-oxo-L-rhamnose  (cytosol)
   Genes: PCC8801_0478

5. Hexokinase, EC 2.7.1.2
   ATP + D-Glucose -> ADP + D-glucose-6-phosphate  (cytosol)
   Genes: PCC8801_2738

6. 1D-myo-Inositol 3-phosphate phosphahydrolase, EC 3.1.3.25
   H2O + Inositol 3-phosphate -> H+ + Phosphate + L-Inositol  (cytosol)
   Genes: PCC8801_0538 or PCC8801_0580

Genes: PCC8801_0480, PCC8801_2738, PCC8801_0893, PCC8801_0481, PCC8801_2417, PCC8801_0478, PCC8801_0538, PCC8801_0580

Subsystem: Streptomycin biosynthesis